SB 258585
organism not stated, Comparative Toxicogenomics Database, MeSH C418570

Interactions in context:
- SB 258585 binds to and results in decreased activity of HTR6 protein (PMID 21864673)
